Left side:
- an N(4)-{beta-D-GlcNAc-(1->2)-alpha-D-Man-(1->3)-[beta-D-GlcNAc-(1->4)]-[alpha-Neu5Ac-(2->6)-beta-D-Gal-(1->4)-beta-D-GlcNAc-(1->2)-alpha-D-Man-(1->6)]-beta-D-Man-(1->4)-beta-D-GlcNAc-(1->4)-[alpha-L-Fuc-(1->6)]-beta-D-GlcNAc}-L-asparaginyl-[protein]: GENERIC:20573; reactive part an N(4)-{beta-D-GlcNAc-(1->2)-alpha-D-Man-(1->3)-[beta-D-GlcNAc-(1->4)]-[alpha-Neu5Ac-(2->6)-beta-D-Gal-(1->4)-beta-D-GlcNAc-(1->2)-alpha-D-Man-(1->6)]-beta-D-Man-(1->4)-beta-D-GlcNAc-(1->4)-[alpha-L-Fuc-(1->6)]-beta-D-GlcNAc}-L-Asn residue (CHEBI:234332)
- UDP-alpha-D-galactose [UDP-α-D-galactose(2−)]: CHEBI:66914; formula C15H22N2O17P2, charge -2; SMILES O=c1ccn([C@@H]2O[C@H](COP(=O)([O-])OP(=O)([O-])O[C@H]3O[C@H](CO)[C@H](O)[C@H](O)[C@H]3O)[C@@H](O)[C@H]2O)c(=O)[nH]1
Right side:
- an N(4)-{beta-D-Gal-(1->4)-beta-D-GlcNAc-(1->2)-alpha-D-Man-(1->3)-[beta-D-GlcNAc-(1->4)]-[alpha-Neu5Ac-(2->6)-beta-D-Gal-(1->4)-beta-D-GlcNAc-(1->2)-alpha-D-Man-(1->6)]-beta-D-Man-(1->4)-beta-D-GlcNAc-(1->4)-[alpha-L-Fuc-(1->6)]-beta-D-GlcNAc}-L-asparaginyl-[protein]: GENERIC:20566; reactive part an N(4)-{beta-D-Gal-(1->4)-beta-D-GlcNAc-(1->2)-alpha-D-Man-(1->3)-[beta-D-GlcNAc-(1->4)]-[alpha-Neu5Ac-(2->6)-beta-D-Gal-(1->4)-beta-D-GlcNAc-(1->2)-alpha-D-Man-(1->6)]-beta-D-Man-(1->4)-beta-D-GlcNAc-(1->4)-[alpha-L-Fuc-(1->6)]-beta-D-GlcNAc}-L-Asn  residue (CHEBI:233505)
- UDP [UDP(3−)]: CHEBI:58223; formula C9H11N2O12P2, charge -3; SMILES O=c1ccn([C@@H]2O[C@H](COP(=O)([O-])OP(=O)([O-])[O-])[C@@H](O)[C@H]2O)c(=O)[nH]1
- H(+) [hydron]: CHEBI:15378; formula H, charge 1; SMILES [H+]
Reaction SMILES (left to right): *N[C@@H](CC(=O)N[C@@H]1O[C@H](CO[C@]2([H])O[C@@H](C)[C@@H](O)[C@@H](O)[C@@H]2O)[C@@H](O[C@@H]2O[C@H](CO)[C@@H](O[C@@H]3O[C@H](CO[C@H]4O[C@H](CO)[C@@H](O)[C@H](O)[C@@H]4O[C@@H]4O[C@H](CO)[C@@H](O[C@@H]5O[C@H](CO[C@]6(C(=O)[O-])C[C@H](O)[C@@H](NC(C)=O)[C@]([H])([C@H](O)[C@H](O)CO)O6)[C@H](O)[C@H](O)[C@H]5O)[C@H](O)[C@H]4NC(C)=O)[C@@H](O[C@@H]4O[C@H](CO)[C@@H](O)[C@H](O)[C@H]4NC(C)=O)[C@H](O[C@H]4O[C@H](CO)[C@@H](O)[C@H](O)[C@@H]4O[C@@H]4O[C@H](CO)[C@@H](O)[C@H](O)[C@H]4NC(C)=O)[C@@H]3O)[C@H](O)[C@H]2NC(C)=O)[C@H](O)[C@H]1NC(C)=O)C(*)=O.O=C1C=CN([C@@H]2O[C@H](COP(=O)([O-])OP(=O)([O-])O[C@H]3O[C@H](CO)[C@H](O)[C@H](O)[C@H]3O)[C@@H](O)[C@H]2O)C(=O)N1>>*N[C@@H](CC(=O)N[C@@H]1O[C@H](CO[C@]2([H])O[C@@H](C)[C@@H](O)[C@@H](O)[C@@H]2O)[C@@H](O[C@@H]2O[C@H](CO)[C@@H](O[C@@H]3O[C@H](CO[C@H]4O[C@H](CO)[C@@H](O)[C@H](O)[C@@H]4O[C@@H]4O[C@H](CO)[C@@H](O[C@@H]5O[C@H](CO[C@]6(C(=O)[O-])C[C@H](O)[C@@H](NC(C)=O)[C@]([H])([C@H](O)[C@H](O)CO)O6)[C@H](O)[C@H](O)[C@H]5O)[C@H](O)[C@H]4NC(C)=O)[C@@H](O[C@@H]4O[C@H](CO)[C@@H](O)[C@H](O)[C@H]4NC(C)=O)[C@H](O[C@H]4O[C@H](CO)[C@@H](O)[C@H](O)[C@@H]4O[C@@H]4O[C@H](CO)[C@@H](O[C@@H]5O[C@H](CO)[C@H](O)[C@H](O)[C@H]5O)[C@H](O)[C@H]4NC(C)=O)[C@@H]3O)[C@H](O)[C@H]2NC(C)=O)[C@H](O)[C@H]1NC(C)=O)C(*)=O.O=C1C=CN([C@@H]2O[C@H](COP(=O)([O-])OP(=O)([O-])[O-])[C@@H](O)[C@H]2O)C(=O)N1.[H+]
Status: approved, chemically balanced.

Enzymes curated in Swiss-Prot (4 proteins, 4 organisms):
- Homo sapiens (Human): B4GALT1, Beta-1,4-galactosyltransferase 1 (P15291; physiological direction left-to-right; experimental; PMID:37632720)
- Bos taurus (Bovine): B4GALT1, Beta-1,4-galactosyltransferase 1 (P08037; physiological direction left-to-right; by similarity)
- Mus musculus (Mouse): B4galt1, Beta-1,4-galactosyltransferase 1 (P15535; physiological direction left-to-right; by similarity)
- Rattus norvegicus (Rat): B4galt1, Beta-1,4-galactosyltransferase 1 (P80225; physiological direction left-to-right; by similarity)

Literature: PMID:37632720

These participants make up RHEA:85399: an N(4)-{beta-D-GlcNAc-(1->2)-alpha-D-Man-(1->3)-[beta-D-GlcNAc-(1->4)]-[alpha-Neu5Ac-(2->6)-beta-D-Gal-(1->4)-beta-D-GlcNAc-(1->2)-alpha-D-Man-(1->6)]-beta-D-Man-(1->4)-beta-D-GlcNAc-(1->4)-[alpha-L-Fuc-(1->6)]-beta-D-GlcNAc}-L-asparaginyl-[protein] + UDP-alpha-D-galactose = an N(4)-{beta-D-Gal-(1->4)-beta-D-GlcNAc-(1->2)-alpha-D-Man-(1->3)-[beta-D-GlcNAc-(1->4)]-[alpha-Neu5Ac-(2->6)-beta-D-Gal-(1->4)-beta-D-GlcNAc-(1->2)-alpha-D-Man-(1->6)]-beta-D-Man-(1->4)-beta-D-GlcNAc-(1->4)-[alpha-L-Fuc-(1->6)]-beta-D-GlcNAc}-L-asparaginyl-[protein] + UDP + H(+)
